One subsystem of OptFlux repository model iTO977, a genome-scale metabolic model of Saccharomyces cerevisiae S288C: 26 reactions and 17 genes.

1. phosphate transport via symport
   phosphate_H3O4P [extracellular] => phosphate_H3O4P [cytoplasm]
   Genes: (((PHO87 [YCR037C] or PHO89 [YBR296C]) or PHO90 [YJL198W]) or PHO84 [YML123C]) or PHO91 [YNR013C]

2. N,N-bisformyl-dityrosine transport (extracellular)
   N,N-bisformyl-dityrosine_C20H20N2O8 [cytoplasm] => EN,N-bisformyl-dityrosine_C20H20N2O8 [extracellular]
   Genes: DTR1 [YBR180W]

3. ammonia transport (efflux, cytosol to extracellular)
   NH3_H3N [cytoplasm] <=> NH3_H3N [extracellular]

4. adenosine transport in via proton symport
   adenosine_C10H13N5O4 [extracellular] <=> adenosine_C10H13N5O4 [cytoplasm]
   Genes: FUN26 [YAL022C]

5. 2-Isopropylmalate transport, diffusion
   3-Carboxy-3-hydroxy-4-methylpentanoate_C7H12O5 [cytoplasm] <=> 3-Carboxy-3-hydroxy-4-methylpentanoate_C7H12O5 [extracellular]

6. 3mop reversible trasport
   (S)-3-Methyl-2-oxopentanoate_C6H10O3 [extracellular] <=> (S)-3-Methyl-2-oxopentanoate_C6H10O3 [cytoplasm]

7. 3-methylbutanal transport (extracellular)
   3-Methylbutanal_C5H10O [cytoplasm] <=> 3-Methylbutanal_C5H10O [extracellular]

8. 2-methylbutyl transport (extracellular)
   2-methylbutyl acetate_C7H14O2 [cytoplasm] => 2-methylbutyl acetate_C7H14O2 [extracellular]

9. glutathione transport
   Reduced glutathione_C10H17N3O6S [extracellular] => Reduced glutathione_C10H17N3O6S [cytoplasm]
   Genes: OPT1 [YJL212C]

10. 2-methylpropanal transport (extracellular)
   2-methylpropanal_C4H8O [cytoplasm] <=> 2-methylpropanal_C4H8O [extracellular]

11. Oxaloacetate transport, EC 5.3.2.2
   oxaloacetate_C4H4O5 [cytoplasm] <=> oxaloacetate_C4H4O5 [extracellular]

12. sulfite transport (efflux, cytosol to extracellular)
   sulfite_H2O3S [cytoplasm] => Sulfite_H2O3S [extracellular]
   Genes: SSU1 [YPL092W]

13. 4-Aminobenzoate mitochondrial transport via diffusion
   4-aminobenzoate_C7H7NO2 [cytoplasm] <=> 4-aminobenzoate_C7H7NO2 [extracellular]

14. spermidine excretion (cytosol to extracellular)
   spermidine_C7H19N3 [cytoplasm] => spermidine_C7H19N3 [extracellular]
   Genes: TPO5 [YKL174C]

15. iron (II) transport
   Fe2+_Fe [extracellular] => Fe2+_Fe [cytoplasm]
   Genes: FET4 [YMR319C]

16. 2-methyl-1-butanol transport (extracellular)
   2-methyl-1-butanol_C5H12O [cytoplasm] <=> 2-methyl-1-butanol_C5H12O [extracellular]

17. (R,R)-butanediol transport
   (R,R)-2,3-Butanediol_C4H10O2 [cytoplasm] <=> (R,R)-2,3-Butanediol_C4H10O2 [extracellular]

18. 2-Methylbutanal transport (extracellular)
   2-methylbutyraldehyde_C5H10O [cytoplasm] <=> 2-methylbutyraldehyde_C5H10O [extracellular]

19. cytidine transport in via proton symport
   cytidine_C9H13N3O5 [extracellular] <=> cytidine_C9H13N3O5 [cytoplasm]
   Genes: FUN26 [YAL022C]

20. ethanolamine transport via diffusion (extracellular)
   ethanolamine_C2H7NO [extracellular] <=> ethanolamine_C2H7NO [cytoplasm]

21. 2-phenylethanol reversible transport
   2-phenylethanol_C8H10O [extracellular] <=> 2-phenylethanol_C8H10O [cytoplasm]

22. glycerol transport via symport
   glycerol_C3H8O3 [extracellular] + H(+) [extracellular] => glycerol_C3H8O3 [cytoplasm]
   Genes: GUP1 [YGL084C] or GUP2 [YPL189W]

23. Nicotinic acid transport
   Nicotinate_C6H5NO2 [extracellular] <=> nicotinate_C6H5NO2 [cytoplasm]
   Genes: TNA1 [YGR260W]

24. putrescine transport in via proton antiport
   putrescine_C4H12N2 [extracellular] => putrescine_C4H12N2 [cytoplasm]
   Genes: TPO1 [YLL028W] or TPO2 [YGR138C]

25. putrescine excretion (cytosol to extracellular)
   putrescine_C4H12N2 [cytoplasm] => putrescine_C4H12N2 [extracellular]
   Genes: TPO5 [YKL174C] or TPO4 [YOR273C]

Boundary reactions, cytoplasm, closed by default: D-serine.

Genes: PHO87, PHO89, PHO90, PHO84, PHO91, DTR1, FUN26, OPT1, SSU1, TPO5, FET4, TPO1, TPO2, TPO4, GUP1, GUP2, TNA1

Subsystem: Transport, Extracellular